MNXR173785: 15-cis-phytoene:plastoquinone oxidoreductase

Reaction: 15-cis-phytoene (MNXM1370262) + Plastoquinone-1 (MNXM723084) = 15,9'-di-cis-phytofluene (MNXM2594) + plastoquinol-1 (MNXM77048)
Mass and charge balanced.
Compounds:
- 15-cis-phytoene (MNXM1370262; chebi:27787), C40H64, charge 0, SMILES CC(C)=CCC/C(C)=C/CC/C(C)=C/CC/C(C)=C/C=C\C=C(/C)CC/C=C(\C)CC/C=C(\C)CCC=C(C)C
- Plastoquinone-1 (MNXM723084; chebi:80663), C13H16O2, charge 0, SMILES CC(C)=CCC1=CC(=O)C(C)=C(C)C1=O
- 15,9'-di-cis-phytofluene (MNXM2594; chebi:61990), C40H62, charge 0, SMILES CC(C)=CCC/C(C)=C/CC/C(C)=C\C=C\C(C)=C\C=C/C=C(\C)CC/C=C(\C)CC/C=C(\C)CCC=C(C)C
- plastoquinol-1 (MNXM77048; chebi:16323), C13H18O2, charge 0, SMILES CC(C)=CCC1=C(O)C(C)=C(C)C(O)=C1
EC numbers: 1.3.5.5 (15-cis-phytoene desaturase)

The same reaction in each source database:
- ModelSEED rxn16496 (15-cis-phytoene:plastoquinone oxidoreductase; R09653): 15-cis-Phytoene + Plastoquinone = Plastoquinol + 15,9'-dicis-Phytofluene
